pyriminil
Homo sapiens, Comparative Toxicogenomics Database, MeSH C012598

Pyriminil binds to protein:
- CAT, CXCR4, CYP1A2, CYP3A4, GSTP1, PIK3CA, RARB, SERPINB5, SERPINE1, SRC, VDR (PMID 32278787)
